Organism: Francisella tularensis subsp. holarctica (strain LVS)

Sub-pathway: phosphatidylethanolamine from CDP-diacylglycerol
Step 2 of 2: Phosphatidylserine decarboxylase proenzyme, gene psd (FTL_0450), UniProt Q2A4Y0, EC 4.1.1.65
  a 1,2-diacyl-sn-glycero-3-phospho-L-serine + H(+) = a 1,2-diacyl-sn-glycero-3-phosphoethanolamine + CO2 [RHEA:20828]
  Cofactors: pyruvate
  Location: Cell membrane; Peripheral membrane protein
  Evidence for the pathway: by sequence model

Pathway: phosphatidylethanolamine biosynthesis (phospholipid metabolism) in Francisella tularensis subsp. holarctica (strain LVS).
